Isopropamide
KEGG compound C07055

[Properties]
Formula: C23H33N2O
Exact mass: 353.2593
Mol weight: 353.52

[Classification]
Anatomical Therapeutic Chemical (ATC) classification > A ALIMENTARY TRACT AND METABOLISM > A03 DRUGS FOR FUNCTIONAL GASTROINTESTINAL DISORDERS > A03A DRUGS FOR FUNCTIONAL GASTROINTESTINAL DISORDERS > A03AB Synthetic anticholinergics, quaternary ammonium compounds > A03AB09 Isopropamide
Risk category of Japanese OTC drugs > Second-class OTC drugs > Inorganic and organic chemicals > Isopropamide
Drug groups > Neuropsychiatric agent > DG01491  Muscarinic cholinergic receptor antagonist > DG00038  Isopropamide

[Comment]
ATC code: A03AB09
Drug group: DG00038

[Cross-references]
CAS: 7492-32-2
PubChem: 9267
ChEBI: 6043
J-GLOBAL: J8.948F
